GlcC regulon
Sinorhizobium meliloti 1021, RegPrecise 3

Biological process: Glycolate utilization
Effector: Glycolate
Regulator family: GntR/Others
Regulator locus tag: SMc00829
Regulog: GlcC - Rhizobiales
Regulator type: Transcription factor
Regulation mode: activator (repressor)
Size: 7 genes in 5 operons
Method: comparative genomics reconstruction; positions are relative to the first gene's start codon

Regulated operons:
- mlr6914. Site: AAGTGGTCAAATTGATTGTCCACTC at -130 (score 5.7). Genes: mlr6914 (SMc00830): uncharacterized conserved membrane protein.
- lysR. Site: AAGTGGTATTTTTTGCTTACCACTA at -178 (score 4.7). Genes: lysR (SMc00831): Transcriptional regulator, LysR family, in glycolate utilization operon.
- lldD. Site: GAGAGGTAAGATTTTTTGACCTCTC at -100 (score 4.1). Genes: lldD (SMb20850): L-lactate dehydrogenase (EC 1.1.2.3).
- glcC. Site: GAGTGGACAATCAATTTGACCACTT at -73 (score 4.9). Genes: glcC (SMc00829): Glycolate utilization operon transcriptional activator.
- glcD-glcE-glcF. Site: TAGTGGTAAGCAAAAAATACCACTT at -46 (score 5.8). Genes: glcD (SMc00832): Glycolate dehydrogenase (EC 1.1.99.14), subunit GlcD; glcE (SMc00833): Glycolate dehydrogenase (EC 1.1.99.14), FAD-binding subunit GlcE; glcF (SMc00926): Glycolate dehydrogenase (EC 1.1.99.14), iron-sulfur subunit GlcF.
